2-octanone
Homo sapiens, Comparative Toxicogenomics Database, MeSH C037075

Effects on cell and tissue processes:
- [Hydroxychloroquine affects cellular ketone metabolic process] which results in decreased abundance of 2-octanone, in Retinal Pigment Epithelium, Cell Line (PMID 32721430)
